CytokineR;IG;Type2
Organism: Homo sapiens
Source: Surfaceome, subclasses

Members (10):
IFNAR1, IFNAR2, IFNGR1, IFNGR2, IFNLR1, IL10RA, IL10RB, IL20RA, IL20RB, IL22RA1